Pathway: L-methionine biosynthesis via de novo pathway
Organism: Herpetosiphon aurantiacus (strain ATCC 23779 / DSM 785 / 114-95)

Class: Amino-acid biosynthesis

Sub-pathway: L-methionine from L-homocysteine (MetE route)
Step 1 of 1: 5-methyltetrahydropteroyltriglutamate--homocysteine methyltransferase, gene metE (Haur_2573), UniProt A9B0A2, EC 2.1.1.14
  5-methyltetrahydropteroyltri-L-glutamate + L-homocysteine = tetrahydropteroyltri-L-glutamate + L-methionine [RHEA:21196]
  Cofactors: Zn(2+)
  Function: Catalyzes the transfer of a methyl group from 5-methyltetrahydrofolate to homocysteine resulting in methionine formation.
  Evidence for the pathway: by sequence model
